atoh1b (ZFIN:ZDB-GENE-041201-1)
Organism: Danio rerio
Type: Gene Ontology causal activity model

Annotated activities:
- atoh1b acts causally upstream of or within auditory receptor cell fate determination [genetic interaction: PMID 17166920]
- atoh1b acts causally upstream of or within inner ear auditory receptor cell differentiation [genetic interaction: PMID 17166920]
- atoh1b acts causally upstream of or within otolith development [mutant phenotype: PMID 17166920]